Causal activity model. Organism: Mus musculus.

1. activity of Atp1a3 [PMID 26501181]
   is causally upstream of or within cognition [PMID 26501181]
2. activity of Atp1a3 [PMID 26501181]
   is causally upstream of or within memory [PMID 26501181]
3. activity of Atp1a3 [PMID 26501181]
   is causally upstream of or within visual learning [PMID 26501181]
4. activity of Atp1a3 [PMID 26501181]
   is causally upstream of or within fear response [PMID 26501181]
5. activity of Atp1a3 [PMID 26501181]
   is causally upstream of or within social behavior [PMID 26501181]
6. activity of Atp1a3 [PMID 26501181]
   is causally upstream of or within response to environmental enrichment [PMID 26501181]
7. activity of Atp1a3 [PMID 26501181]
   is causally upstream of or within locomotory behavior [PMID 26501181]
8. activity of Atp1a3 [PMID 26501181]
   is causally upstream of or within habituation [PMID 26501181]

Gene products: Atp1a3

Model: Atp1a3 mouse PMID:26501181